# Lyssavirus phosphoprotein
KEGG ortholog K25341
Symbol: P

[Pathways]
Viral replication (map03240)
Virion - Ebolavirus, Lyssavirus and Morbillivirus (map03265)

[Functional classification]
KEGG Orthology (KO) > Brite Hierarchies > Viral protein families > Viral proteins
Viral proteins > -ssRNA viruses > Lyssavirus

[References]
Tordo N et al. Walking along the rabies genome: is the large G-L intergenic region a remnant gene? Proc Natl Acad Sci U S A 83:3914-8 (1986) PMID:3459163
